# PASK
Organism: Homo sapiens
Identifier: Q96RG2
Protein name: PAS domain-containing serine/threonine-protein kinase

Regulation collected from pathway and interaction resources:
PASK (PAS domain-containing serine/threonine-protein kinase) activates PASK [HINT, HPRD, Kinexus, PhosphoSite, SIGNOR, dbPTM, iPTMnet, phosphoELM; PMID 17353931, 20943661, 21418524, 22065581, 11459942]
CAMKK1 (Calcium/calmodulin-dependent protein kinase kinase 1) acts on PASK [Kinexus; PMID 17287469]
Signalling regulators without a cited paper, each acts on PASK: MTOR [PhosphoSite]
Signalling regulators without a cited paper, each activates PASK: SEZ6L2, TAOK2, WNK1 [KEGG]
FOXP3 (Forkhead box protein P3) regulates transcription of PASK [HTRIdb; PMID 20554955]
Phosphorylation at Thr307 by PASK [PhosphoSite, RLIMS-P; PMID 22065581]
Phosphorylation at Thr640 by MTOR [PhosphoSite]
Phosphorylation at Thr642 by CAMKK1 [KEA; PMID 17287469]; MTOR [PhosphoSite]
Phosphorylation at Ser949 by MTOR [PhosphoSite]
Phosphorylation at Ser953 by MTOR [PhosphoSite]
Phosphorylation at Ser956 by MTOR [PhosphoSite]
Phosphorylation at Thr1161 by PASK [HPRD, KEA, PhosphoSite, SIGNOR, phosphoELM; PMID 11459942]
Phosphorylation at Thr1165 by PASK [HPRD, KEA, PhosphoSite, SIGNOR, phosphoELM; PMID 11459942]
Phosphorylation at Thr1168 by PASK [HPRD, PhosphoSite, phosphoELM]
Phosphorylation at Thr1172 by PASK [HPRD, PhosphoSite, phosphoELM]

Intercellular roles and location: intracellular, receptor